TSEN15 (tRNA splicing endonuclease 15 homolog (S. cerevisiae))
Signalling relations curated in SPIKE. Organism: Homo sapiens.

Upstream: MYC activates (+) TSEN15 by transcription regulation. MYC putative target genes [Zeller 2006, PMID 17093053]
Interacts with: PCP2 (Y2H) [PMID 16189514]; EXOSC4 (IP) [PMID 15231747, 16189514]; LMO4 (Y2H) [PMID 15231748]; NBPF3 (Y2H) [PMID 16189514, 17145710]